Organism: Homo sapiens

Regulation collected from pathway and interaction resources:
1. AR (Androgen receptor) regulates transcription of [this gene product] [HTRIdb; PMID 20610535]
2. RARA (Retinoic acid receptor alpha) represses transcription of [this gene product] [TRRUST, DoRothEA confidence D; PMID 1313714]

Intercellular roles and location: intracellular

Target: ANXA8
Identifier: P13928
Protein name: Annexin A8